DAGLA
Organism: Homo sapiens

Complexes listed under this subunit:
- 2arachidonoylglycerol_byDAGLA: DAGLA [CellChatDB, CellPhoneDB]